Kinetic measurements of one enzymatic reaction
Rhodococcus globerulus: Ammonia-lyases (EC 4.3.1), oxd (Q76EV4). Source: A gene cluster responsible for alkylaldoxime metabolism coexisting with nitrile hydratase and amidase in Rhodococcus globerulus A-4 (PMID 14556637).
  forward direction; recombinant; pH 7, 30 °C; Vmax 1.35e-05 katal g^-1, Vmax/Km(2-Phenylpropionaldoxime) 0.001133 katal M^-1 g^-1, concentration(2-Phenylpropionaldoxime) 0.005 M, Km(2-Phenylpropionaldoxime) 0.0119 M

Reaction: 2-Phenylpropionaldoxime <-> H2O + 2-Phenylpropiononitrile (SABIO-RK)
MetaNetX Reaction: MNXR133005